Organism: Escherichia coli K-12
Cofactors: Fe2+, Zinc (II) ion
EC: 1.1.1.103
Copies in the complex: 4

Function:
Involved in zinc ion binding. L-threonine + NAD(+) = L-2-amino-3- oxobutanoate + NADH.

Reactions catalysed:
L-Threonine + NAD => Hydrogen Ion + NADH + L-2-Amino-3-oxobutanoic acid

Enzyme or complex: threonine dehydrogenase (L-threonine 3-dehydrogenase, tdh, UniProt P07913)